MNXR112629: oxytetracycline:coenzyme-F420 oxidoreductase

Reaction: 5a,11a-dehydrooxytetracycline + 1,5-dihydrocoenzyme F420 = coenzyme gamma-F420-2 + oxytetracycline
Mass and charge balanced.
Compounds:
- 5a,11a-dehydrooxytetracycline (MNXM10345; chebi:133012), C22H22N2O9, charge 0, SMILES C[NH+](C)[C@@H]1C([O-])=C(C(N)=O)C(=O)[C@@]2(O)C(=O)C3=C([C@H](O)[C@@H]12)[C@](C)(O)C1=CC=CC(O)=C1C3=O
- 1,5-dihydrocoenzyme F420 (MNXM1370084; chebi:15823), C29H38N5O18P, charge 0, SMILES C[C@H](OP(=O)(O)OC[C@@H](O)[C@@H](O)[C@@H](O)CN1C2=C(C=CC(O)=C2)CC2=C1NC(=O)NC2=O)C(=O)N[C@@H](CCC(=O)N[C@@H](CCC(=O)O)C(=O)O)C(=O)O
- coenzyme gamma-F420-2 (MNXM1364225; chebi:16848), C29H36N5O18P, charge 0, SMILES C[C@H](OP(=O)(O)OC[C@@H](O)[C@@H](O)[C@@H](O)CN1C2=CC(O)=CC=C2C=C2C(=O)NC(=O)N=C21)C(=O)N[C@@H](CCC(=O)N[C@@H](CCC(=O)O)C(=O)O)C(=O)O
- oxytetracycline (MNXM741185; chebi:133011), C22H24N2O9, charge 0, SMILES C[NH+](C)[C@@H]1C([O-])=C(C(N)=O)C(=O)[C@@]2(O)C(O)=C3C(=O)C4=C(O)C=CC=C4[C@@](C)(O)[C@H]3[C@H](O)[C@@H]12
EC numbers: 1.3.98.4 (5a,11a-dehydrotetracycline reductase)

The same reaction in each source database:
- KEGG R09192 (oxytetracycline:coenzyme-F420 oxidoreductase): Oxytetracycline + Coenzyme F420 <=> 5a,11a-Dehydrooxytetracycline + Reduced coenzyme F420
